Phosphodiesterase 4 inhibitor activates AMPK-SIRT6 pathway to prevent aging-related adipose deposition induced by metabolic disorder
Phosphodiesterase 4 inhibitor activates AMPK-SIRT6 pathway to prevent aging-related adipose deposition induced by metabolic disorder. Zhuoran Wang, et al. Aging (Albany NY). 2018 Sep;10(9):2394-2406. PMC6188481, Figure 7

. Graphic summary.

Possible Homo sapiens genes, matched automatically to the figure's text: ADCY2, ADCY1, PRKAA2, PDE6C, PDE7A, PDE8A, PRKAG2, PRKAG3, PRKAA1, PDE6A, PDE4D, PRKAB1, ADCY3, PDE4C, ADCY6, ADCY7, ADCY8, ADCY5, ADCY10, PDE3B, PDE4A, PDE4B, SIRT6, PDE10A, PDE7B, PRKAB2, PRKAG1, NFKB1, PDE2A, PDE11A, ADCY9, ADCY4, PDE1C, PDE3A, PDE6B, PDE8B, PDE9A, PDE1B, PDE1A
